Regulon: Zur regulon
Species: Psychrobacter sp. PRwf-1
Database: RegPrecise 3
Biological process: Zinc homeostasis
Effector: Zinc ion, (Zn2+)
Regulator family: FUR
Regulator locus tag: PsycPRwf_0184
Regulog: Zur - Moraxellaceae
Regulator type: Transcription factor
Regulation mode: repressor
Size: 9 genes in 7 operons
Method: comparative genomics reconstruction; positions are relative to the first gene's start codon

Regulated operons:
- znuA. Site: TATTAGTTATAGTATAACATATC at -142 (score 6.1). Genes: znuA (PsycPRwf_0185): Zinc ABC transporter, periplasmic-binding protein ZnuA.
- omr1. Site: GTTATGTTATACTATAACATAAC at -92 (score 6.8). Genes: omr1 (PsycPRwf_2339): Zinc-regulated outer membrane receptor.
- omr1. Site: GTTATGTTATAGTATAACATAAC at -86 (score 6.8). Genes: omr1 (PsycPRwf_2340): Zinc-regulated outer membrane receptor.
- zur-znuC-znuB. Site: GATATGTTATACTATAACTAATA at -408 (score 5.8). Genes: zur (PsycPRwf_0184): Zinc uptake regulation protein ZUR; znuC (PsycPRwf_0183): Zinc ABC transporter, ATP-binding protein ZnuC; znuB (PsycPRwf_0182): Zinc ABC transporter, inner membrane permease protein ZnuB.
- znuA2. Site: TTATTGTTATAATATAACATACT at -100 (score 6.4). Genes: znuA2 (PsycPRwf_1910): Zinc ABC transporter, periplasmic-binding protein ZnuA.
- omr2. Site: AAAACGTTATGTTATACTATAAC at -97 (score 5). Genes: omr2 (PsycPRwf_2339): Zinc-regulated outer membrane receptor.
- PsycPRwf_1926. Site: TTAATGTTATGTTATAACATAAT at -121 (score 6.6). Genes: PsycPRwf_1926: LSU ribosomal protein L36p.
